A human disease entry

[Genes]
- (ABS1) POR (cytochrome p450 oxidoreductase)
- (ABS2) FGFR2 (fibroblast growth factor receptor 2)

[Pathways]
- MAPK signaling pathway (hsa04010)

[Networks]
- MAPK signaling (nt06526)

This disease is Antley-Bixler syndrome.
KEGG disease H01753
Category: Congenital malformation

Antley-Bixler syndrome (ABS) is a rare craniosynostosis syndrome characterized by radiohumeral synostosis. There is a wide spectrum of anomalies seen in ABS. Other features include midface hypoplasia, choanal stenosis or atresia, and multiple joint contractures. Two genetically distinctive forms have been observed. Type 1 ABS involves mutations in the FGFR2 gene without impairment of steroidogenesis. Type 1 ABS patients are with the most severe skeletal abnormalities but normal genitalia. Type 2 ABS involves mutations in the gene encoding cytochrome P450 oxidoreductase (POR), an enzyme which plays a direct role in steroidogenesis. Type 2 ABS is an autosomal recessive disorder, and it is associated with abnormal genitalia in both sexes due to impaired steroidogenesis. Mortality has been reported to be as high as 80% in the neonatal period, primarily due to airway compromise, and prognosis improves with increasing age.

[Parent group]
- Syndromic craniosynostoses

[Classification]
- Human diseases in ICD-11 classification > 20 Developmental anomalies > Multiple developmental anomalies or syndromes > LD24  Syndromes with skeletal anomalies as a major feature
- Pathway-based classification of diseases > Signal transduction > nt06526  MAPK signaling

[Comment]
- High doses of fluconazole taken during the first trimester of pregnancy may be associated with Antley-Bixler syndrome.
- See also H00458 Craniosynostosis.

[Cross-references]
- ICD-11: LD24.GY
- MeSH: D054882
- OMIM: 201750 207410

[References]
- Lahiri S et al. A case of antley-bixler syndrome. J Clin Neonatol 1:46-8 (2012) doi:10.4103/2249-4847.92232
- Boia ES et al. Antley-Bixler syndrome: surgical management of ambiguous genitalia - a case report. Med Princ Pract 23:384-6 (2014) doi:10.1159/000356857
- Fluck CE et al. Mutant P450 oxidoreductase causes disordered steroidogenesis with and without Antley-Bixler syndrome. Nat Genet 36:228-30 (2004) PMID:14758361 [ABS1]
- Chun K et al. FGFR2 mutation associated with clinical manifestations consistent with Antley-Bixler syndrome. PMID:9605588 [ABS2]
